Pathway figure: Model pathways for metabolic integration studies
Paper: Metabolic Flux in Both the Purine Mononucleotide and Histidine Biosynthetic Pathways Can Influence Synthesis of the Hydroxymethyl Pyrimidine Moiety of Thiamine in Salmonella enterica. Shara Allen, et al. J Bacteriol. 2002 Nov;184(22):6130-6137. PMC151968, FIG. 1

Caption: Model pathways for metabolic integration studies. Schematically shown are the pathways for purine mononucleotide, histidine, and thiamine biosynthesis. The gene products involved are indicated in the relevant part of each pathway. Abbreviations: IGP, imidazoleglycerol phosphate; PRFAR, phosphoribulosyl-formimino-5-aminoimidazole carboxamide ribonucleotide; PRPP, 5′-phosphoribosyl-1-pyrophosphate; GTP, GMP; THZ-P, 4-methyl-5(β-hydroxyethyl)thiazole phosphate; HMP-PP, 4-amino-5-hydroxymethyl-2-methylpyrimidine pyrophosphate.
